OptFlux repository model iVS941: Alternate Carbon
Organism: Methanosarcina acetivorans C2A
1 reaction and 1 gene.
The model file names no subsystems; reactions are grouped by the subsystem or pathway that their identifiers have in BiGG, VMH, KEGG or MetaCyc, so a group may be only a fragment of its pathway.

1. Trans aconitate methyltransferase, EC 2.1.1.144
   trans Aconitate + S Adenosyl L methionine → E 3 carboxy 2 pentenedioate 6 methyl ester + S Adenosyl L homocysteine  (cytosol)
   Genes: MA_RS09365 [MA1801]